2-bromopalmitate
Rattus norvegicus, Comparative Toxicogenomics Database, MeSH C022776

2-bromopalmitate results in increased expression of mRNA:
- Lrat, Rbp1 (PMID 12576510)
- Ucp2 (PMID 11341955)

2-bromopalmitate results in decreased expression of mRNA:
- Apoa1 (PMID 7556148)

2-bromopalmitate results in increased activity of protein:
- Gapdh (PMID 10650946)

2-bromopalmitate results in increased expression of protein:
- Pparg (PMID 10650946)
